Organism: Homo sapiens

Complexes listed under this subunit:
1. [this subunit] x2 [PDB; PDB:5d3y, PDB:5d3x, PDB:5d3w, PDB:5d3v]

Subunit: PREX1